1-octadecanoyl-2-(5Z,8Z,11Z,14Z-eicosatetraenoyl)-sn-glycerol + CDP-ethanolamine = 1-octadecanoyl-2-(5Z,8Z,11Z,14Z)-eicosatetraenoyl-sn-glycero-3-phosphoethanolamine + CMP + H(+)
Rhea reaction RHEA:80247

Participants:
- 1-octadecanoyl-2-(5Z,8Z,11Z,14Z-eicosatetraenoyl)-sn-glycerol [1-stearoyl-2-arachidonoyl-sn-glycerol]: CHEBI:75728; formula C41H72O5, charge 0; SMILES CCCCC/C=C\C/C=C\C/C=C\C/C=C\CCCC(=O)O[C@@H](CO)COC(=O)CCCCCCCCCCCCCCCCC
- CDP-ethanolamine [CDP-ethanolamine(1−)]: CHEBI:57876; formula C11H19N4O11P2, charge -1; SMILES Nc1ccn([C@@H]2O[C@H](COP(=O)([O-])OP(=O)([O-])OCC[NH3+])[C@@H](O)[C@H]2O)c(=O)n1
- 1-octadecanoyl-2-(5Z,8Z,11Z,14Z)-eicosatetraenoyl-sn-glycero-3-phosphoethanolamine [1-stearoyl-2-arachidonoyl-sn-glycero-3-phosphoethanolamine zwitterion]: CHEBI:78268; formula C43H78NO8P, charge 0; SMILES CCCCC/C=C\C/C=C\C/C=C\C/C=C\CCCC(=O)O[C@H](COC(=O)CCCCCCCCCCCCCCCCC)COP(=O)([O-])OCC[NH3+]
- CMP [cytidine 5'-monophosphate(2−)]: CHEBI:60377; formula C9H12N3O8P, charge -2; SMILES Nc1ccn([C@@H]2O[C@H](COP(=O)([O-])[O-])[C@@H](O)[C@H]2O)c(=O)n1
- H(+) [hydron]: CHEBI:15378; formula H, charge 1; SMILES [H+]
Reaction SMILES (left to right): CCCCC/C=C\C/C=C\C/C=C\C/C=C\CCCC(=O)O[C@@H](CO)COC(=O)CCCCCCCCCCCCCCCCC.NC1=NC(=O)N([C@@H]2O[C@H](COP(=O)([O-])OP(=O)([O-])OCC[NH3+])[C@@H](O)[C@H]2O)C=C1>>CCCCC/C=C\C/C=C\C/C=C\C/C=C\CCCC(=O)O[C@H](COC(=O)CCCCCCCCCCCCCCCCC)COP(=O)([O-])OCC[NH3+].NC1=NC(=O)N([C@@H]2O[C@H](COP(=O)([O-])[O-])[C@@H](O)[C@H]2O)C=C1.[H+]
Status: approved, chemically balanced.
Gene Ontology function: GO:0004307 ethanolaminephosphotransferase activity
Specific form of: CDP-ethanolamine + a 1,2-diacyl-sn-glycerol = a 1,2-diacyl-sn-glycero-3-phosphoethanolamine + CMP + H(+) (RHEA:32943)

Literature: PMID:32576654
